Organism: Saccharomyces cerevisiae (strain Lalvin EC1118 / Prise de mousse) (Baker's yeast)

Sub-pathway: AMP from IMP
Step 1 of 2: Adenylosuccinate synthetase, gene ADE12, UniProt C8ZG13, EC 6.3.4.4
  IMP + L-aspartate + GTP = N(6)-(1,2-dicarboxyethyl)-AMP + GDP + phosphate + 2 H(+) [RHEA:15753]
  Cofactors: Mg(2+)
  Location: Cytoplasm
  Evidence for the pathway: by sequence model

Pathway: AMP biosynthesis via de novo pathway (purine metabolism) in Saccharomyces cerevisiae (strain Lalvin EC1118 / Prise de mousse) (Baker's yeast).
